L-arginine biosynthesis in Methylobacillus flagellatus (strain ATCC 51484 / DSM 6875 / VKM B-1610 / KT)

Class: Amino-acid biosynthesis

Sub-pathway: L-arginine from L-ornithine and carbamoyl phosphate
Step 1 of 3: Ornithine carbamoyltransferase, gene argF (Mfla_1709), UniProt Q1H0L0, EC 2.1.3.3
  carbamoyl phosphate + L-ornithine = L-citrulline + phosphate + H(+) [RHEA:19513]
  Location: Cytoplasm
  Function: Reversibly catalyzes the transfer of the carbamoyl group from carbamoyl phosphate (CP) to the N(epsilon) atom of ornithine (ORN) to produce L-citrulline.
  Evidence for the pathway: by sequence model
Step 2 of 3: Argininosuccinate synthase, gene argG (Mfla_1708), UniProt Q1H0L1, EC 6.3.4.5
  L-citrulline + L-aspartate + ATP = 2-(N(omega)-L-arginino)succinate + AMP + diphosphate + H(+) [RHEA:10932]
  Location: Cytoplasm
  Evidence for the pathway: by sequence model
Step 3 of 3: Argininosuccinate lyase, gene argH (Mfla_0038), UniProt Q1GXA9, EC 4.3.2.1
  2-(N(omega)-L-arginino)succinate = fumarate + L-arginine [RHEA:24020]
  Location: Cytoplasm
  Evidence for the pathway: by sequence model

Sub-pathway: N(2)-acetyl-L-ornithine from L-glutamate
Step 2 of 4: Acetylglutamate kinase, gene argB (Mfla_2255), UniProt Q1GZ15, EC 2.7.2.8
  N-acetyl-L-glutamate + ATP = N-acetyl-L-glutamyl 5-phosphate + ADP [RHEA:14629]
  Location: Cytoplasm
  Function: Catalyzes the ATP-dependent phosphorylation of N-acetyl-L-glutamate.
  Evidence for the pathway: by sequence model
